Organism: Cryptococcus deneoformans (strain B-3501A) (Cryptococcus neoformans var. neoformans serotype D)

Sub-pathway: L-alanine and anthranilate from L-kynurenine
Step 1 of 1: Kynureninase, gene BNA5 (CNBC3200), UniProt P0CO53, EC 3.7.1.3
  L-kynurenine + H2O = anthranilate + L-alanine + H(+) [RHEA:16813]
  3-hydroxy-L-kynurenine + H2O = 3-hydroxyanthranilate + L-alanine + H(+) [RHEA:25143]
  Cofactors: pyridoxal 5'-phosphate
  Location: Cytoplasm
  Evidence for the pathway: by sequence model

Pathway: L-kynurenine degradation (amino-acid degradation) in Cryptococcus deneoformans (strain B-3501A) (Cryptococcus neoformans var. neoformans serotype D).
